# Adenosine A1 receptor-Gi complex, adenosine-bound

Organism: Homo sapiens
Source: CORUM
Cell line: in vitro
Purification: electron microscopy
Reference: PMID 29925945

Subunits (4):
- GNAI2 (G protein subunit alpha i2): Guanine nucleotide-binding protein G(i) subunit alpha-2
- GNG2 (G protein subunit gamma 2): Guanine nucleotide-binding protein G(I)/G(S)/G(O) subunit gamma-2
- GNB1 (G protein subunit beta 1): Guanine nucleotide-binding protein G(I)/G(S)/G(T) subunit beta-1
- ADORA1 (adenosine A1 receptor): Adenosine receptor A1

Synonyms: ADORA1-GNAI2-GNB1-GNG2 complex
Functions: G protein-coupled adenosine receptor signaling pathway; G protein-coupled receptor signaling pathway; G protein-coupled purinergic nucleotide receptor signaling pathway
